Apoptosis
Bos taurus pathway, WikiPathways WP1018
This pathway was inferred from Homo sapiens pathway WP254 (r95107)] with a 91.0% conversion rate.
Classified as: regulatory pathway

Apoptosis is a distinct form of cell death that is functionally and morphologically different from necrosis. Nuclear chromatin condensation, cytoplasmic shrinking, dilated endoplasmic reticulum, and membrane blebbing characterize apoptosis in general. Mitochondria remain morphologically unchanged. In 1972 Kerr et al introduced the concept of apoptosis as a distinct form of "cell-death", and the mechanisms of various apoptotic pathways are still being revealed today.

Interactions:
- FASLG leads to FAS
- FAS leads to CASP8
- CASP8 leads to BID
- CASP8 leads to CASP3
- CASP8 leads to CASP7
- CASP8 leads to CASP2
- BID leads to mitochondria
- CFLAR inhibits (RIPK1, TRADD, FADD)
- (RIPK1, TRADD, FADD) leads to CASP10
- (RIPK1, TRADD, FADD) leads to CASP8
- CASP10 leads to CASP6 (dashed line)
- LTA leads to TNFRSF21:TNFRSF1B:TNFRSF25:TRADD:TNFRSF10B:TNFRSF1A complex
- TNFRSF21:TNFRSF1B:TNFRSF25:TRADD:TNFRSF10B:TNFRSF1A complex leads to (RIPK1, TRADD, FADD) (stimulated by (TNFRSF1A, CRADD))
- TNFRSF21:TNFRSF1B:TNFRSF25:TRADD:TNFRSF10B:TNFRSF1A complex leads to (TRAF3, TRAF1, TRAF2)
- TNFRSF21:TNFRSF1B:TNFRSF25:TRADD:TNFRSF10B:TNFRSF1A complex leads to RIPK1
- (TRAF3, TRAF1, TRAF2) leads to MAP3K1
- MAP3K1 leads to MAP2K4
- MAP2K4 leads to MAPK10
- MAPK10 leads to JUN
- RIPK1 leads to (RELA, NFKB1)
- (RELA, NFKB1) leads to Apoptosis
- (RELA, NFKB1) inhibits Apoptosis
- TNFSF10 leads to TNFRSF21:TNFRSF1B:TNFRSF25:TRADD:TNFRSF10B:TNFRSF1A complex
- TNF leads to TNFRSF21:TNFRSF1B:TNFRSF25:TRADD:TNFRSF10B:TNFRSF1A complex
- GZMB leads to CASP3 (stimulated by PRF1)
- CASP4 leads to CASP3
- SCAF11 leads to CASP1 (dashed line)
- SCAF11 leads to CASP3
- CASP1 leads to CASP3
- IGF1R leads to PIK3R1
- PIK3R1 leads to AKT1
- AKT1 leads to BAD
- BAK1 inhibits (BCL2L2, BCL2, BCL2L1, MCL1)
- (BCL2L2, BCL2, BCL2L1, MCL1) inhibits mitochondria
- BCL2L11 leads to mitochondria
- MIR29A inhibits PIK3R1 (PMID 19079265)
- (BIRC2, BIRC3) -- (TRAF3, TRAF1, TRAF2)
- (BIRC2, BIRC3) -- Casp
- BNIP3L leads to mitochondria
- BAD leads to mitochondria
- HRK leads to mitochondria
- (CHUK, IKBKB, IKBKG) leads to (NFKB1, RELA, NFKBIB, NFKBIE, NFKBIA)
- (NFKB1, RELA, NFKBIB, NFKBIE, NFKBIA) leads to Degradation (NFKBIA, NFKBIB, NFKBIE)
- (NFKB1, RELA, NFKBIB, NFKBIE, NFKBIA) leads to (RELA, NFKB1)
- Degradation (NFKBIA, NFKBIB, NFKBIE) -- p
- DIABLO [mitochondria] inhibits (BIRC5, BIRC4)
- (BIRC5, BIRC4) inhibits CASP7
- (BIRC5, BIRC4) inhibits CASP9
- CASP9 leads to CASP3
- CASP9 leads to CASP2
- (MIR29B1, MIR29B2) inhibits MCL1 (PMID 17404574)
- CYCS [mitochondria] leads to APAF1
- APAF1 leads to CASP9
- HELLS inhibits Apoptosis
- MYC leads to BAX
- MYC leads to TP53
- MYC leads to CDKN2A
- BAX leads to mitochondria
- TP53 leads to BAX
- TP53 leads to (PMAIP1, BBC3, BOK)
- (PMAIP1, BBC3, BOK) leads to Mitochondrion [mitochondria]
- CDKN2A inhibits MDM2
- MDM2 inhibits TP53 (PMID 17914240)
- DFFA inhibits DFFB
- DFFB leads to DNA Fragmentation

Also drawn, without a connecting line: p53 Related (TP73, TP63); (IGF2, IGF1); Interferon regulatory factors (IRF1, IRF2, IRF6, IRF5, IRF3, IRF7, IRF4)

Genes and proteins (83): MIR29A, PMAIP1, CASP9, MDM2, BAK1, TRAF3, IRF1, NFKB1, FAS, BIRC2, DIABLO, AKT1, GZMB, TNFRSF21, BAD, NFKBIA, CASP1, RIPK1, IRF2, NFKBIB, LTA, CASP4, IRF6, CASP3, PRF1, TNFRSF1A, IGF1R, RELA, CHUK, BAX, APAF1, TNFRSF1B, BIRC3, BID, TNFRSF25, MAPK10, TRAF1, IKBKB, IRF5, DFFA, CYCS, BBC3, IRF3, CASP2, HRK, TP73, SCAF11, CASP7, MYC, TNF, IGF2, CRADD, IKBKG, BOK, TRAF2, CFLAR, BCL2L2, PIK3R1, TRADD, BIRC5, IGF1, TNFRSF10B, JUN, BNIP3L, DFFB, BCL2, IRF7, BCL2L1, IRF4, NFKBIE, TP53, MAP2K4, CDKN2A, CASP8, FASLG, TNFSF10, HELLS, FADD, MCL1, CASP6, BCL2L11, MAP3K1, TP63

Diagram labels: Fas Ligand; IGF1R signaling pathway
Literature for components:
- TP53: PMID 10618704
References:
- Lakin ND et al. (1999) Regulation of p53 in response to DNA damage. Oncogene. PMID 10618704
- Park SY et al. (2009) miR-29 miRNAs activate p53 by targeting p85 alpha and CDC42. Nat Struct Mol Biol. PMID 19079265
- Mott JL et al. (2007) mir-29 regulates Mcl-1 protein expression and apoptosis. Oncogene. PMID 17404574
- Bose I et al. (2007) The p53-MDM2 network: from oscillations to apoptosis. J Biosci. PMID 17914240